sulfanitran
Rattus norvegicus, Comparative Toxicogenomics Database, MeSH C009349

Interactions in context:
- [sulfanitran results in increased activity of ABCC2 protein] promotes the reaction [Glucose results in increased secretion of S-(2,4-dinitrophenyl)glutathione] (PMID 19782883)
